Zinc transporter SLC39A13/ZIP13 facilitates the metastasis of human ovarian cancer cells via activating Src/FAK signaling pathway
Zinc transporter SLC39A13/ZIP13 facilitates the metastasis of human ovarian cancer cells via activating Src/FAK signaling pathway. Xinxin Cheng, et al. J Exp Clin Cancer Res. 2021;40:199. PMC8215834, F7

A schematic diagram illustrates the potential mechanisms by which ZIP13 promotes the metastasis of ovarian cancer. ZIP13 is located in the Golgi apparatus and regulates the intracellular distribution of zinc, which affects the expressions of genes involved in ECM organization and cytokine-mediated signaling pathway. This enable the activation of the Src/FAK pathway and downstream signaling cascade, thereby leading to the induction of targeted genes involved in cell invasion and tumour metastasis

Possible Homo sapiens genes, matched automatically to the figure's text: TNF, FN1, IL6, SRC, STAT3
Possible Mus musculus genes, matched automatically to the figure's text: Tnf, Fn1, Il6, Src, Stat3
